(1,3)-beta-xylotriose (cpd23818) in ModelSEED biochemistry

formula C15H26O13, charge 0, mass 414.0; SMILES O[C@@H]1[C@@H](O)[C@H](O[C@@H]2[C@@H](O)[C@H](O[C@@H]3[C@@H](O)[C@H](O)OC[C@H]3O)OC[C@H]2O)OC[C@H]1O; InChIKey WKSXOLNEYANUQB-KWGKWNPMSA-N

MetaCyc CPD-13291

Formed in:
- H2O [inside] + ATP [inside] + (1,3)-beta-xylotriose [outside] => ADP [inside] + Phosphate [inside] + H+ [inside] + (1,3)-beta-xylotriose [inside] (rxn18515, EC 3.6.3.18)
- H2O + 13-BETA-D-XYLANS <=> (1,3)-beta-xylobiose + (1,3)-beta-xylotriose + (1,3)-beta-xylotetraose (rxn45273, EC 3.2.1.32)